A lipid-related gene of Homo sapiens (LIPID MAPS Proteome Database).

Similarity: Belongs to the calycin superfamily. Fatty-acid binding protein (FABP) family.
Subcellular Location: Cytoplasm .
GO function: lipid binding (IEA); transporter activity (IEA)
GO process: acrosome assembly (IEA)
GO component: acrosomal vesicle (IEA)
Domains: Calycin; Calycin-like; Cytosolic fatty-acid binding; Lipocalin/cytosolic fatty-acid binding domain

This is FABP9, fatty acid binding protein 9, testis (Homo sapiens).